L-ascorbate degradation III

Organisms with evidence: Paul's Scarlet Climber Rose, Pelargonium crispum
Source: MetaCyc

Steps:
1. 2 L-dehydro-ascorbate + oxygen => 2 cyclic-2,3-O-oxalyl-L-threonate (RXN-12869; spontaneous)
2. cyclic-2,3-O-oxalyl-L-threonate => cyclic- 3,4-O-oxalyl-L-threonate (RXN-12872; spontaneous)
3. cyclic- 3,4-O-oxalyl-L-threonate + H2O => 4-O-oxalyl-L-threonate + H+ (RXN-12873)
   enzyme: cyclic-oxalyl-L-threonate hydrolase, gene not recorded
4. 4-O-oxalyl-L-threonate + H2O => L-threonate + oxalate + H+ (RXN-12874)
   enzyme: 4-O-oxalyl-L-threonate esterase, gene not recorded
5. L-threonate => L-tartrate (RXN-12875)
   no enzyme is linked to this step in the database
6. 2 L-ascorbate + hydrogen peroxide => L-ascorbate + L-dehydro-ascorbate + 2 H2O (EC 1.11.1.11; RXN-12440; spontaneous)
   enzyme: L-ascorbate peroxidase, gene not recorded
   enzyme: L-ascorbate peroxidase [Spinacia oleracea], encoded by APX1; located in cytoplasm
   enzyme: L-ascorbate peroxidase [Spinacia oleracea], encoded by APXT (Q7DN73); located in chloroplast thylakoid

Genes (2): APX1, APXT

Identifier: PWY-6960
Pathway class: L-Ascorbate Degradation
Linked pathways: oxalate -> oxalate degradation IV
Expected taxonomic range: Viridiplantae
Expected taxonomic range: Viridiplantae
References: PMID 18708499, 16567629, 15862089, 15608627, 16658623, 16660361

Summary:
General Background

L-ascorbate, also known as vitamin C, fulfils multiple essential roles in both plants and animals. Being a strong reducing agent, it functions as an antioxidant and a redox buffer. It is also a cofactor for several enzymes, which are involved in many important pathways, including collagen hydroxylation, carnitine biosynthesis, norepinephrine biosynthesis, and hormone and tyrosine metabolism. In plants L-ascorbate is also implicated in defense against pathogens and in control of plant growth and development. A significant proportion of a plant's ascorbate is found in the apoplast (the aqueous solution permeating the cell walls) [PMID 15608627].

Under aerobic conditions L-ascorbate is oxidized in cells to dehydroascorbate (via the radical monodehydroascorbate radical), which can be recycled back to ascorbate by the ascorbate glutathione cycle. However, once formed, dehydroascorbate can be further broken down in vivo by irreversible reactions, escaping the ascorbate glutathione cycle.

Several pathways for the irreversible catabolism of ascorbate have been described. Facultatively aerobic bacteria such as Escherichia coli and Klebsiella pneumoniae degrade L-ascorbate by different pathways under aerobic and anaerobic conditions (see L-ascorbate degradation II (bacterial, aerobic) and L-ascorbate degradation I (bacterial, anaerobic)). The anaerobic pathway begins with phosphorylation of ascorbate (mediated by a PTS-type transporter), while the aerobic pathway proceeds via 2,3-dioxo-L-gulonate. Both pathways produce D-xylulose 5-phosphate, a centeral metabolite that is fed into the pentose phosphate pathway [PMID 18708499].

Plants from the Vitaceae family (e.g. grapes) metabolize ascorbate to L-tartrate via the intermediates 2-keto-L-gulonate and L-idonate (see pathway L-ascorbate degradation IV). The tartrate skeleton is derived from carbons 1-4 of L-ascorbate, indicating a cleavage between carbons 4 and 5 [PMID 16567629].

The geraniaceous plant Pelargonium crispum metabolizes ascorbate to L-tartrate and oxalate via a different pathway, with L-threonate, rather than L-idonate, as an intermediate (see pathway L-ascorbate degradation III). In this case the tartrate skeleton is derived from carbons 3-6 of L-ascorbate, indicating a cleavage between carbons 2 and 3 [PMID 15862089]. Grapes are also known to accumulate oxalate [DeBolt04], and thus may be using both pathways to generate tartrate.

About This Pathway

L-tartrate is found in many plants, particularly in grapes, bananas and tamarinds. It is the principle acid found in wine, contributing important aspects to the taste, mouthfeel and aging potential of wine.

Pelargonium crispum accumulates L-tartrate [Stafford61] which it produces from L-ascorbate with concomitant production of oxalate [PMID 16658623]. Radio-tracer studies have shown that L-tartrate is produced from L-threonate, which is derived from carbons 3-6 of ascorbate, indicating cleavage between C2 and C3 carbons of ascorbate (unlike the alternative pathway found in grapes, where theronate is derived from carbons 1-4 of ascorbate, cleaved between C4 and C5).

The pathway is believed to exist in many plant families [PMID 16660361]. While the existence of the pathway has been documented for quite a long time, it has been poorly understood until recent times. A study of ascorbate degradation by cultured cells of Paul's Scarlet Climber Rose revealed that the pathway, which is extracellular, proceeds via the intermediates cyclic-2,3-O-oxalyl-L-threonate, cyclic- 3,4-O-oxalyl-L-threonate, and 4-O-oxalyl-L-threonate [PMID 15608627]. While the pathway can proceed non-enzymatically, it was shown that several steps are enzymatically catalyzed, including the initial oxidation of L-ascorbate, the conversion of cyclic- 3,4-O-oxalyl-L-threonate to 4-O-oxalyl-L-threonate, and the hydrolysis of 4-O-oxalyl-L-threonate to L-threonate and oxalate [PMID 15608627].
